Pathway: AMP biosynthesis via salvage pathway
Organism: Vibrio parahaemolyticus serotype O3:K6 (strain RIMD 2210633)

Class: Purine metabolism

Sub-pathway: AMP from ADP
Step 1 of 1: Adenylate kinase, gene adk (VP0822), UniProt Q87RH4, EC 2.7.4.3
  AMP + ATP = 2 ADP [RHEA:12973]
  Location: Cytoplasm
  Function: Catalyzes the reversible transfer of the terminal phosphate group between ATP and AMP. Plays an important role in cellular energy homeostasis and in adenine nucleotide metabolism.
  Evidence for the pathway: by sequence model

Sub-pathway: AMP from adenine
Step 1 of 1: Adenine phosphoribosyltransferase, gene apt (VP2180), UniProt Q87MQ1, EC 2.4.2.7
  AMP + diphosphate = 5-phospho-alpha-D-ribose 1-diphosphate + adenine [RHEA:16609]
  Location: Cytoplasm
  Evidence for the pathway: by sequence model
